# SCF(COI1) ubiquitin ligase complex, variant CUL1-RBX1B-ASK19
Organism: Arabidopsis thaliana
Complex Portal accession: CPX-1467
Also called: Cullin-Really Interesting New Gene E3 Ligase 1; SCF-COI1 ubiquitin-ligase complex; CRL1 complex; Cullin-RING Ligase 1 complex; Cullin-RING ubiquitin Ligase 1 complex; Cullin-RING E3 ubiquitin ligase 1
Assembly: Heterotetramer

SCF(COI1) is a member of the SCF (Skp1-Cullin-F-box) E3 ubiquitin ligase family, which catalyse the last step of ubiquitination cascade, promoting transfer of ubiquitin from an E2 enzyme to form a covalent bond with a substrate lysine. It perceives jasmonate signal and degrades Jasmonate ZIM Domain (JAZ) proteins, which repress the transcription factor MYC2 (Q39204) that binds to cis-acting elements of jasmonate response genes.

Properties: CUL1 is rigid and elongated and functions as a scaffold in the complex. ASK19 binds to the N-terminal Cullin repeat region 1 of CUL1 (CR1) and acts as an adapter recruiting the F-box protein COI1 which binds jasmonate and the substrate JAZ proteins. RBX1B binds to the C-terminal cullin-homology domain of CUL1 (CH) and recruits the E2 enzyme. N-terminal tri-helical F-box motif of COI1 binds to ASK19 via its C-terminal horseshoe-shaped solenoid domain formed by 18 tandem leucine-rich repeats (LRR). The top surface of the COI1 LRR domain has three long intra-repeat loops (loop-2, loop-12 and loop-14) that are involved in hormone and polypeptide substrate binding. The short Glu200-Val220 sequence of JAZ family protein TIFY10A (Q9LMA8) functions as the JAZ1 degron. Inositol pentakisphosphate functions as a cofactor of COI1 and potentiates jasmonate perception by the complex.

Gene Ontology: SCF ubiquitin ligase complex (GO:0019005); jasmonic acid mediated signaling pathway (GO:0009867); response to jasmonic acid (GO:0009753)

Components:
- jasmonates (CHEBI:24937), 1 copy
- zinc(2+) (CHEBI:29105), 3 copies
- COI1 (Coronatine-insensitive protein 1, UniProt O04197), 1 copy
- ASK19 (SKP1-like protein 19, UniProt O81058), 1 copy
- CUL1 (Cullin-1, UniProt Q94AH6), 1 copy
- RBX1B (RING-box protein 1b, UniProt Q9M2B0), 1 copy

EC: 2.3.2.27
Evidence: biological system reconstruction evidence based on inference from background scientific knowledge used in manual assertion (ECO:0005547)
References: PMID 21554755, PMID 20927106